A KEGG ortholog group

Reactions catalysed:
- (R)-4'-Phosphopantothenoyl-L-cysteine <=> Pantetheine 4'-phosphate + CO2 (R03269)
- CTP + D-4'-Phosphopantothenate + L-Cysteine <=> CMP + Diphosphate + (R)-4'-Phosphopantothenoyl-L-cysteine (R04231)

Pathways:
- Pantothenate and CoA biosynthesis (map00770)
- Metabolic pathways (map01100)
- Biosynthesis of cofactors (map01240)

Modules:
- Coenzyme A biosynthesis, pantothenate => CoA (M00120)
- Coenzyme A biosynthesis, archaea, 2-oxoisovalerate => 4-phosphopantoate => CoA (M00914)

Functional classification:
- Enzymes > 4. Lyases > 4.1  Carbon-carbon lyases > 4.1.1  Carboxy-lyases > 4.1.1.36  phosphopantothenoylcysteine decarboxylase
- Enzymes > 6. Ligases > 6.3  Forming carbon-nitrogen bonds > 6.3.2  Acid-D-amino-acid ligases (peptide synthases) > 6.3.2.5  phosphopantothenate---cysteine ligase (CTP)

Name of this ortholog: phosphopantothenoylcysteine decarboxylase / phosphopantothenate---cysteine ligase
KEGG ortholog K13038
Symbol: coaBC, dfp
EC: 4.1.1.36, 6.3.2.5

Genes in model organisms:
- Escherichia coli K-12 MG1655: dfp
- Bacillus subtilis subsp. subtilis 168: coaBC
- Mycobacterium tuberculosis H37Rv: dfp
- Pseudomonas aeruginosa PAO1: coaC
- Synechocystis sp. PCC 6803: dfp

Cross-references:
- COG: COG0452
- GO: 0004632 0004633
